Relations of Homo sapiens RAD17 in Comparative Toxicogenomics Database, through Pathway Commons
Pathway Commons computed the links between genes from records about chemicals. Many just mean that two genes share a chemical or a treatment in the cited papers.

RAD17 changes the state of SMC1A [PMID 16876463].
RAD17 has its expression controlled by CYP3A4 [PMID 33884520]; TP53 [PMID 36634904].
RAD17 is affected by 4,4'-sulfonyldiphenol [PMID 31601247]; 5-aza-2'-deoxycytidine [PMID 19194470]; Arsenic Trioxide [PMID 20458559]; CH-223191 [PMID 28655636]; Nonidet P-40 [PMID 26552463]; Resveratrol [PMID 23557933]; acrolein [PMID 32699268, 32845096]; all-trans-retinoic acid [PMID 20349282, 33167477]; alpha-pinene [PMID 32699268]; atrazine [PMID 22378314]; benzo[a]pyrene diol epoxide I [PMID 19150397, 26238291]; bisphenol F [PMID 31601247]; cobalt dichloride [PMID 19376846]; dexamethasone [PMID 12782123]; dicrotophos [PMID 28302478]; ethanol [PMID 20621659]; fulvestrant [PMID 31601247]; oxybenzone [PMID 36581016]; ozone [PMID 32699268, 32845096]; piroxicam [PMID 21858171]; potassium chromate [PMID 22714537]; rotenone [PMID 18191903]; silicon dioxide [PMID 25351596]; sodium arsenite [PMID 29319823]; sunitinib [PMID 31533062].
RAD17 is affected by testosterone [PMID 33359661]; valproic acid [PMID 29154799]; volatile organic compound [PMID 32699268]; zoledronic acid [PMID 20349282].